Curated chemical-gene interactions, Comparative Toxicogenomics Database
Organism: Microtus ochrogaster

The compound results in decreased expression of protein:
- TH (PMID 16329116)

Compound: estradiol 3-benzoate (MeSH C074283)
